microRNA: hsa-miR-3656
Species: Homo sapiens
Database: miRTarBase
Content: experimentally tested microRNA to target interactions; genes are those of the organism named

Weak evidence from HITS-CLIP, PMID 19536157 (6):
- KAT7 (lysine acetyltransferase 7)
- C1GALT1C1 (C1GALT1 specific chaperone 1)
- PDE6B (phosphodiesterase 6B)
- ZNF33A (zinc finger protein 33A)
- AIG1 (androgen induced 1)
- ADAMTS17 (ADAM metallopeptidase with thrombospondin type 1 motif 17)

Weak evidence from HITS-CLIP, PMID 23313552 (11):
EVI5, ADIPOQ, ZNF154, FNDC3B, CARD8, ZNF708, INSIG1, SRPRA, ZNF460, NKRF, ALDH1B1

Weak evidence from HITS-CLIP, PMID 23706177 (1):
OGFRL1

Weak evidence from HITS-CLIP, PMID 23824327 (6):
- RHOF (ras homolog family member F, filopodia associated)
- LRRC47 (leucine rich repeat containing 47)
- ZNF556 (zinc finger protein 556)
- ZNF770 (zinc finger protein 770)
- GGCX (gamma-glutamyl carboxylase)
- REPS2 (RALBP1 associated Eps domain containing 2)

Weak evidence from HITS-CLIP, PMID 27418678 (5):
- ARL5C (ARF like GTPase 5C)
- MAF (MAF bZIP transcription factor)
- PCNP (PEST proteolytic signal containing nuclear protein)
- RBM43 (RNA binding motif protein 43)
- STK4 (serine/threonine kinase 4)

Weak evidence from PAR-CLIP, PMID 23446348 (4):
- GNG4 (G protein subunit gamma 4)
- PRDM2 (PR/SET domain 2)
- RPP30 (ribonuclease P/MRP subunit p30)
- TARP (TCR gamma alternate reading frame protein)

Weak evidence from PAR-CLIP, PMID 23592263 (13):
- ADA2 (adenosine deaminase 2)
- ADCY9 (adenylate cyclase 9)
- ATG9A (autophagy related 9A)
- ATP2A3 (ATPase sarcoplasmic/endoplasmic reticulum Ca2+ transporting 3)
- CHST12 (carbohydrate sulfotransferase 12)
- HMX1 (H6 family homeobox 1)
- KCNK3 (potassium two pore domain channel subfamily K member 3)
- LSP1 (lymphocyte specific protein 1)
- MNT (MAX network transcriptional repressor)
- MRPL12 (mitochondrial ribosomal protein L12)
- NUP43 (nucleoporin 43)
- RASL10B (RAS like family 10 member B)
- TBC1D19 (TBC1 domain family member 19)

Weak evidence from PAR-CLIP, PMID 26701625 (12):
- PXN (paxillin)
- SGMS1 (sphingomyelin synthase 1)
- LTBP4 (latent transforming growth factor beta binding protein 4)
- GIGYF1 (GRB10 interacting GYF protein 1)
- CLDN4 (claudin 4)
- CTXN1 (cortexin 1)
- CEP170B (centrosomal protein 170B)
- PTMA (prothymosin alpha)
- FBXW8 (F-box and WD repeat domain containing 8)
- REXO1 (RNA exonuclease 1 homolog)
- DBNDD1 (dysbindin domain containing 1)
- PHACTR4 (phosphatase and actin regulator 4)

Weak evidence from PAR-CLIP, PMID 27292025 (10):
PGAP1, ZNF780B, ZSCAN22, PRIM1, RASSF2, KIF18B, SSBP2, CYP51A1, DR1, GAPVD1
